MNXR165184: reaction in the MetaNetX namespace

Reaction: UDP (MNXM1102128) + H(+) (MNXM1) + evatromonoside (MNXM819584) = digitoxigenin (MNXM50693) + UDP-alpha-D-digitoxose (MNXM819580)
Mass and charge balanced.
Compounds:
- UDP (MNXM1102128; chebi:58223), C9H11N2O12P2, charge -3, SMILES O=C1C=CN([C@@H]2O[C@H](COP(=O)([O-])OP(=O)([O-])[O-])[C@@H](O)[C@H]2O)C(=O)N1
- H(+) (MNXM1; mnx:PROTON), H, charge 1, SMILES [H+]
- evatromonoside (MNXM819584; metacycM:CPD-22617), C29H44O7, charge 0, SMILES C[C@H]1O[C@@H](O[C@H]2CC[C@@]3(C)[C@H](CC[C@@H]4[C@@H]3CC[C@]3(C)[C@@H](C5=CC(=O)OC5)CC[C@]43O)C2)C[C@H](O)[C@@H]1O
- digitoxigenin (MNXM50693; chebi:42219), C23H34O4, charge 0, SMILES C[C@]12CC[C@H](O)C[C@H]1CC[C@@H]1[C@@H]2CC[C@]2(C)[C@@H](C3=CC(=O)OC3)CC[C@]12O
- UDP-alpha-D-digitoxose (MNXM819580; metacycM:CPD-22609), C15H22N2O15P2, charge -2, SMILES C[C@H]1O[C@H](OP(=O)([O-])OP(=O)([O-])OC[C@H]2O[C@@H](N3C=CC(=O)NC3=O)[C@H](O)[C@@H]2O)C[C@H](O)[C@@H]1O
EC numbers: 2.4.1

The same reaction in each source database:
- MetaCyc RXN-20976: UDP-alpha-D-digitoxose + digitoxigenin => evatromonoside + UDP + H+
